GNGT2: pathway-derived functional interactions
Reactome functional interaction network. Organism: Homo sapiens.

GNGT2 acts on [catalysis] ADCY10, CACNA1A, CACNA1B, CACNA1E, GARNL3, GRK2, GRK3, KCNJ3, KCNJ5, KCNJ6, KCNJ9, RAP1GAP.
GNGT2 is acted on by [catalysis] GRK5, PDC.
GNGT2 is functionally linked, without direction, to [same complex, shared input] ADORA3, ADRA2B, ADRA2C, ADRB1, ADRB2, ADRB3, BDKRB1, BDKRB2, CHRM1, CHRM2, CHRM3, CHRM4, CHRM5, DRD2, DRD4, GNAI1, GNAI2, GNAI3, GNAL, GNAO1, GNAQ, GNAT1, GNAT2, GRM1, GRM2, GRM3, GRM4, GRM5, GRM6, GRM7, GRM8, HRH2, HTR1A, HTR1B, HTR1D, HTR1E, HTR1F, HTR4, HTR5A, HTR6, HTR7, OPRD1, OPRK1, OPRL1, OPRM1, PIK3R5, RHO, SSTR1, SSTR2, SSTR3, SSTR4, SSTR5.
GNGT2 is functionally linked, without direction, to [same complex] GNA11, GNA14, GNB1, GNB2, GNB3, GNB4, GNB5, PTGER1.
GNGT2 is inhibited by (-) [inhibition] GPSM2.